KRT18: innate immunity interactions
Curated in InnateDB. Organism: Homo sapiens.

- EED interacts with KRT18 (physical association). anti bait coimmunoprecipitation, epithelial cell, prostate gland, PMID 24457600; affinity chromatography technology, PMID 24457600
- IKBKG interacts with KRT18 (physical association). coimmunoprecipitation, epithelial cell, embryonic kidney cell line, PMID 21988832; affinity chromatography technology, PMID 21988832
- KRT18 interacts with IFIT2 (physical association; IFIT2 dna). anti bait coimmunoprecipitation, neck squamous cell carcinoma cell line, PMID 18819931
- KRT18 interacts with Stat3 (physical association). pull down, epithelial cell, embryonic kidney cell line, PMID 24013128